Organism: Streptococcus pneumoniae serotype 19F (strain G54)

Sub-pathway: acetyl-CoA from acetate
Step 1 of 2: Acetate kinase, gene ackA (SPG_1958), UniProt B5E2W4, EC 2.7.2.1
  acetate + ATP = acetyl phosphate + ADP [RHEA:11352]
  Cofactors: Mg(2+), Mn(2+)
  Location: Cytoplasm
  Evidence for the pathway: by sequence model

Pathway: acetyl-CoA biosynthesis (metabolic intermediate biosynthesis) in Streptococcus pneumoniae serotype 19F (strain G54).
